Caption: Illustration of the complexity of the balance between A2A–D2R heteroreceptor and homoreceptor complexes in key brain regions for schizophrenia such as the nucleus accumbens. In the lower left panel, several possible receptor stoichiometries from heterodimers to higher order heteromers of various types are shown. In the co-activated state, the antipsychotic-like effects of A2A agonists are mainly due to their ability to counteract Gi/o mediated D2 signalling over the Gα−AC–PKA and the Gβγ–PLC pathways. Also, A2A activation blocks the formation of βγ dimer from Gi/o and thus counteracts the D2 mediated inhibition of the Cav3.1 channels over the PLC and PP2B pathway. It is less clear how the allosteric A2A–D2 interactions modulate the D2 Akt signalling. D2 agonist induces a negative modulation of Akt via the β-arrestin 2 signalling pathway but induces positive modulations of Akt via receptor tyrosine kinase (RTK)–phosphoinositide 3 kinase (PI3k) pathways. Furthermore, agonist activation of the A2A protomer in the A2A–D2 heteroreceptor complexes enhanced D2 β-arrestin 2 mediated signalling. The adapter proteins (sigma-1 receptor) also participate in modulating the organization and function of the A2A and D2 homoreceptors and their higher order heteroreceptor complexes.AC, adenylyl cyclase; cAMP, cyclic adenosine monophosphate; PKA, protein kinase A; PLC, phospholipase C; PP2, protein phosphatase 2.
Paper: Multiple D2 heteroreceptor complexes: new targets for treatment of schizophrenia. Dasiel O. Borroto-Escuela, et al. Ther Adv Psychopharmacol. 2016 Apr;6(2):77-94. PMC4837969, F2
Pathway figure: Illustration of the complexity of the balance between A2A–D2R heteroreceptor and homoreceptor complexes in key brain regions for schizophrenia such as the nucleus accumbens
